MNXR121724: 1,8-cineole 2-exo-monooxygenase

Reaction: 2-exo-hydroxy-1,8-cineole (MNXM1108171) + an oxidized flavin (MNXM729100) + H2O (WATER) = a reduced flavin (MNXM728238) + 1,8-cineole (MNXM734504) + O2 (MNXM735438)
Not balanced or not checked.
EC numbers: 1.14.14.56 (1,8-cineole 2-exo-monooxygenase)

The same reaction in each source database:
- MetaCyc RXN-4342: 1,8-cineole + a reduced [NADPH-hemoprotein reductase] + dioxygen => 2-exo-hydroxy-1,8-cineole + an oxidized [NADPH-hemoprotein reductase] + H2O
